PIK3CB (Homo sapiens): relations recorded in HumanCyc
Pathway Commons derived these pairs by rule from the database's reactions. Any PMIDs belong to those reactions, and may not test the pair.

PIK3CB catalyses a step that precedes the step catalysed by INPP5E [PMID 2174051, 7624799, 7713498, 8246984, 9113989, 10358929 and 5 more]; INPP5F [PMID 8246984, 11274189, 11752399, 11916960].